Reaction: kaempferol,[reduced NADPH---hemoprotein reductase]:oxygen oxidoreductase (3'-hydroxylating)
KEGG reaction R06538

[Equation]
Kaempferol + [Reduced NADPH---hemoprotein reductase] + Oxygen <=> Quercetin + [Oxidized NADPH---hemoprotein reductase] + H2O

[Compounds]
  H2O (C00001, H2O)
  Oxygen (C00007, O2)
  Quercetin (C00389, C15H10O7)
  [Reduced NADPH---hemoprotein reductase] (C03024)
  [Oxidized NADPH---hemoprotein reductase] (C03161)
  Kaempferol (C05903, C15H10O6)

[Substrate-product pairs]
  Quercetin / Kaempferol (RC00046)

[Pathways]
  Flavonoid biosynthesis (map00941)
  Flavone and flavonol biosynthesis (map00944)
  Metabolic pathways (map01100)
  Biosynthesis of secondary metabolites (map01110)

[Enzymes]
  flavanoid 3',5'-hydroxylase (EC 1.14.14.81)
  flavonoid 3'-monooxygenase (EC 1.14.14.82)

[Orthologs]
  flavonoid 3'-monooxygenase (CYP75B1, K05280): Arabidopsis TT7
  flavonoid 3',5'-hydroxylase (CYP75A, K13083)

[Comment]
  flavonoid 3'-hydroxylase

[Cross-references]
  RHEA: 61127
